A KEGG ortholog group

Pathways:
* Bacterial secretion system (map03070)

Functional classification:
* KEGG Orthology (KO) > Brite Hierarchies > Protein families: signaling and cellular processes > Secretion system
* Enzymes > 7. Translocases > 7.4  Catalysing the translocation of amino acids and peptides > 7.4.2  Linked to the hydrolysis of a nucleoside triphosphate > 7.4.2.8  protein-secreting ATPase
* Secretion system > Type IV secretion system > Conjugal DNA-protein transfer (VirB/D) protein

The ortholog described above: type IV secretion system protein VirB4
KEGG ortholog K03199
Symbol: virB4, lvhB4
EC: 7.4.2.8

Cross-references:
* COG: COG3451
* GO: 0008564
* TC: 3.A.7

References:
* Shirasu K et al. Characterization of the virB operon of an Agrobacterium tumefaciens Ti plasmid: nucleotide sequence and protein analysis. Mol Microbiol 4:1153-63 (1990) PMID:2233252
